ANAPC1: pathway-derived functional interactions
Reactome functional interaction network. Organism: Homo sapiens.

ANAPC1 acts on [catalysis, inhibition, same complex, shared input] CDK2.
ANAPC1 acts on [catalysis, same complex, shared input] RPS27A, UBA52, UBB, UBC.
ANAPC1 acts on [catalysis] CDC6, CDT1, GMNN.
ANAPC1 acts on and is acted on by [catalysis, same complex, shared input] ANAPC10, ANAPC11, ANAPC15, ANAPC16, ANAPC2, ANAPC4, ANAPC5, ANAPC7, BUB1B, BUB3, CDC16, CDC20, CDC23, CDC26, CDC27, CDK1, MAD2L1, UBE2C, UBE2D1, UBE2E1, UBE2S.
ANAPC1 acts on and is inhibited (-) by [activation, inhibition, same complex, shared input] EHMT1, EHMT2.
ANAPC1 acts on and is inhibited (-) by [activation, inhibition] VENTX.
ANAPC1 is acted on by [catalysis, same complex, shared input] CCNB1, PLK1.
ANAPC1 is acted on by [catalysis] ADRM1, PSMA1, PSMA2, PSMA3, PSMA4, PSMA5, PSMA6, PSMA7, PSMB1, PSMB2, PSMB3, PSMB4, PSMB5, PSMB6, PSMB7, PSMC1, PSMC2, PSMC3, PSMC4, PSMC5, PSMC6, PSMD1, PSMD11, PSMD12, PSMD13, PSMD14, PSMD2, PSMD3, PSMD6, PSMD7, PSMD8, SEM1.
ANAPC1 is functionally linked, without direction, to [same complex, shared input] AURKA, AURKB, FZR1, NEK2, PTTG1, RB1, SKP2.
ANAPC1 is functionally linked, without direction, to [same complex] ANAPC13.
ANAPC1 is functionally linked, without direction, to [same reaction] CEBPB, NFKB1, RELA.
ANAPC1 is inhibited by (-) [inhibition] CDKN1A, CDKN1B.